Complex: Mad-Max-mSin3B complex
Species: Mus musculus
Database: CORUM
Description: Mad-Max represses transcription by tethering mSin3 to DNA as a corepressor.
Functions: negative regulation of transcription, DNA-templated; DNA binding; nucleus
Purification: electrophoretic mobility supershift assay
Reference: PMID 7889570

Subunits (3):
- Max (Max protein): Protein max 
- Sin3b (transcriptional regulator, SIN3B (yeast)): Paired amphipathic helix protein Sin3b
- Mxd1 (MAX dimerization protein 1): Max dimerization protein 1
